A compound

Properties
  Formula: C6H2Cl4O4
  Exact mass: 277.8707
  Mol weight: 279.88

Reactions
  Tetrachlorocatechol + Oxygen <=> this compound (R09134, EC 1.13.11.1)
  this compound <=> 2,3,5-Trichlorodienelactone + Hydrochloric acid (R09135, EC 5.5.1.7)

Pathways
  Chlorocyclohexane and chlorobenzene degradation (map00361)
  Microbial metabolism in diverse environments (map01120)

Classification
  Lipids > FA  Fatty acyls > FA01 Fatty Acids and Conjugates > FA0109 Halogenated fatty acids

The compound described above: Tetrachloro-cis,cis-muconate
KEGG compound C18241
Also called: Tetrachloro-cis,cis-muconic acid

Cross-references
  PubChem: 103061423
  LIPIDMAPS: LMFA01090156
